Peptidoglycan biosynthesis in Stenotrophomonas maltophilia (strain K279a)

Class: Cell wall biogenesis

Member: UDP-N-acetylglucosamine 1-carboxyvinyltransferase, gene murA (Smlt1119), UniProt B2FRX1, EC 2.5.1.7
  phosphoenolpyruvate + UDP-N-acetyl-alpha-D-glucosamine = UDP-N-acetyl-3-O-(1-carboxyvinyl)-alpha-D-glucosamine + phosphate [RHEA:18681]
  Location: Cytoplasm
  Function: Cell wall formation. Adds enolpyruvyl to UDP-N-acetylglucosamine.
  Evidence for the pathway: by sequence model
Member: UDP-N-acetylmuramate--L-alanine ligase, gene murC (Smlt0756), UniProt B2FNN8, EC 6.3.2.8
  UDP-N-acetyl-alpha-D-muramate + L-alanine + ATP = UDP-N-acetyl-alpha-D-muramoyl-L-alanine + ADP + phosphate + H(+) [RHEA:23372]
  Location: Cytoplasm
  Evidence for the pathway: by sequence model
